D-glycero-beta-D-manno-heptose 1,7-bisphosphate 7-phosphatase
EC 3.1.3.82
Class: Hydrolases > Acting on ester bonds > Phosphoric-monoester hydrolases
Systematic name: D-glycero-beta-D-manno-heptose 1,7-bisphosphate 7-phosphohydrolase
Also called: gmhB (gene name); yaeD (gene name)

Reaction:
  D-glycero-beta-D-manno-heptose 1,7-bisphosphate + H2O = D-glycero-beta-D-manno-heptose 1-phosphate + phosphate

Reactions in KEGG:
  D-glycero-beta-D-manno-Heptose 1,7-bisphosphate + H2O <=> D-glycero-beta-D-manno-Heptose 1-phosphate + Orthophosphate (R05647)

Substrates:
  D-glycero-beta-D-manno-heptose 1,7-bisphosphate; H2O

Products:
  D-glycero-beta-D-manno-heptose 1-phosphate; phosphate

Pathways:
  O-Antigen nucleotide sugar biosynthesis (map00541)
  Metabolic pathways (map01100)

Comment:
  The enzyme is involved in biosynthesis of ADP-L-glycero-beta-D-manno-heptose, which is utilized for assembly of the lipopolysaccharide inner core in Gram-negative bacteria. In vitro the catalytic efficiency with the beta-anomer is 100-200-fold higher than with the alpha-anomer [3].

Orthologs:
  D-glycero-D-manno-heptose 1,7-bisphosphate phosphatase (gmhB, K03273): E. coli gmhB

History:
  EC 3.1.3.82 created 2010

References:
  Kneidinger B et al. Biosynthesis pathway of ADP-L-glycero-beta-D-manno-heptose in Escherichia coli. J Bacteriol 184:363-9 (2002) PMID:11751812
  Valvano MA et al. Novel pathways for biosynthesis of nucleotide-activated glycero-manno-heptose precursors of bacterial glycoproteins and cell surface polysaccharides. Microbiology 148:1979-89 (2002) PMID:12101286
  Wang L et al. Divergence of biochemical function in the HAD superfamily: D-glycero-D-manno-heptose-1,7-bisphosphate phosphatase (GmhB). Biochemistry 49:1072-81 (2010) PMID:20050615
